Serotonin (cpd00579) in ModelSEED biochemistry

formula C10H13N2O, charge 1, mass 177.0; SMILES [NH3+]CCc1c[nH]c2ccc(O)cc12; InChIKey QZAYGJVTTNCVMB-UHFFFAOYSA-O

Synonyms: 2-(5-hydroxy-1H-indol-3-yl)ethanaminium; 3-(2-Aminoethyl)-1H-indol-5-ol; 3-(2-aminoethyl)-1H-indol-5-ol; 5-HT; 5-Hydroxytryptamine; 5-hydroxytryptamine; Enteramine; enteramine

KEGG C00780; MetaCyc SEROTONIN; ChEBI 350546; BiGG srtn

Formed in:
- H+ + 5-Hydroxy-L-tryptophan => CO2 + Serotonin (rxn01948, EC 4.1.1.28)
- Adenosine 3-5-bisphosphate + H+ + 1H-indol-5-ol, 3-(2-aminoethyl)-, hydrogen sulfate (ester) => 3-phosphoadenylylsulfate + Serotonin (rxn21113, EC 2.8.2.1)
- O2 + H+ + Tryptamine + NADH-P-OR-NOP <=> H2O + Serotonin + NAD-P-OR-NOP (rxn25087, EC 1.14.13.-)
- H+ + 5-HTP => CO2 + Serotonin (rxn26729, EC 4.1.1.28)
- NADPH + O2 + H+ + Tryptamine => H2O + NADP + Serotonin (rxn37361, EC 1.14.13.-)
- NADH + O2 + H+ + Tryptamine => H2O + NAD + Serotonin (rxn37362, EC 1.14.13.-)
- O2 + Tryptamine + Reduced flavin <=> H2O + H+ + Serotonin + Flavin (rxn46529)
- Cl- [outside] + Serotonin [outside] + Na+ [outside] <=> Cl- [inside] + Serotonin [inside] + Na+ [inside] (rxn53097)
- O2 + Tryptamine + reduced [NADPH--hemoprotein reductase] <=> H2O + H+ + Serotonin + oxidized [NADPH--hemoprotein reductase] (rxn53299)
- H2O + N-Acetylserotonin <=> Acetate + Serotonin (rxn56261)
Consumed in:
- H2O + O2 + Serotonin => NH3 + H2O2 + 5-Hydroxyindoleacetaldehyde (rxn02081, EC 1.4.3.4)
- O2 + Serotonin => Formyl-5-hydroxykynurenamine (rxn02082, EC 1.13.11.52)
- S-Adenosyl-L-methionine + Serotonin <=> S-Adenosyl-homocysteine + H+ + N-Methylserotonin (rxn02083, EC 2.1.1.49)
- Acetyl-CoA + Serotonin <=> CoA + H+ + N-Acetylserotonin (rxn02084, EC 2.3.1.87)
- Serotonin + Activated methyl group <=> 5-MeOT (rxn06277, EC 2.1.1.-)
- 5-Methyltetrahydrofolate + Serotonin => Tetrahydrofolate + 5-MeOT (rxn11970, EC 2.1.1.-)
- Caffeoyl-CoA + Serotonin <=> CoA + H+ + caffeic acid serotonin amide (rxn25094)
- Feruloyl-CoA + Serotonin <=> CoA + H+ + ferulic acid serotonin amide (rxn25095)
- 4-Coumaroyl-CoA + Serotonin <=> CoA + H+ + p-coumaric acid serotonin amide (rxn25096, EC 2.3.1.M35)
- Cinnamoyl-CoA + Serotonin <=> CoA + H+ + cinnamic acid serotonin amide (rxn25097)
- Acetyl-CoA + Serotonin => CoA + H+ (rxn44581)
- Serotonin + Protein-L-glutamine <=> NH3 + Protein-N6-5-glutamyl-serotonin (rxn46566, EC 2.3.2.13)
- Palmitoyl-CoA + Serotonin <=> CoA + H+ + N-hexadecanoyl-serotonin (rxn53139)
- Oleoyl-CoA + Serotonin <=> CoA + H+ + N-(9Z-octadecenoyl)-serotonin (rxn53141)
- Serotonin + Arachidonyl-CoA <=> CoA + H+ + N-[(5Z,8Z,11Z,14Z)-eicosatetraenoyl]-serotonin (rxn53142)
- strcoa + Serotonin <=> CoA + H+ + N-octadecanoyl-serotonin (rxn53143)
- Butyryl-CoA + Serotonin <=> CoA + H+ + N-butanoylserotonin (rxn56036)
- Serotonin + L-glutaminyl-[protein] <=> NH3 + 5-serotonyl-L-glutamyl-[protein] (rxn56111)